Enterochelin esterase (fes, UniProt P13039)

Organism: Escherichia coli K-12

Reactions catalysed
Ferric enterobactin + 3 Water => 3 2,3-Dihydroxybenzoylserine + Fe3+ + 3 Hydrogen Ion

Function
Involved in iron ion binding. Upon internalization, ferric enterobactin is processed via an exquisitely specific pathway that is dependent on FES activity, making iron available for metabolic use.